DYNC1H1 (Homo sapiens): relations recorded in Comparative Toxicogenomics Database
This database curates links between chemicals and genes. Its gene-to-gene pairs are inferred by rule, often only because both genes are linked to the same chemical, so the cited papers may not show a direct effect.

DYNC1H1 has its expression controlled by FGF2 [PMID 37664457]; INS [PMID 28628672]; NAT10 [PMID 35877022]; NOG [PMID 27188386]; TNF [PMID 30547786].
DYNC1H1 has its state changed by AQP7 [PMID 11972053, 32406909]; AQP9 [PMID 11972053, 19341753, 32406909]; AS3MT [PMID 28537708, 32406909]; CTSL [PMID 23968587, 32406909]; GSTO1 [PMID 16930657, 32406909]; OGA; PNP [PMID 12928150, 19248796, 32406909]; SLCO1B1 [PMID 16479312, 32406909].
DYNC1H1 is affected by 2-palmitoylglycerol [PMID 37199045]; 3-isobutyl-1-methyl-7H-xanthine [PMID 28628672]; 4,4'-sulfonyldiphenol [PMID 28628672, 34186270]; Arsenic [PMID 25304211]; Arsenic Trioxide [PMID 15725085, 26705709]; Bisphenol B [PMID 34186270]; FR900359 [PMID 37730182]; LY294002 [PMID 12710931]; Lactic Acid [PMID 30851411]; N-methyl-4-phenylpyridinium; Resveratrol [PMID 23557933]; Selenium [PMID 19244175]; Vitamin E [PMID 19244175]; Zinc deficiency [PMID 15226459]; acrolein [PMID 32699268]; aflatoxin B1 [PMID 30157460]; alpha-pinene [PMID 32699268]; aristolochic acid A [PMID 33212167]; arsenite(3-) [PMID 32406909]; benzene [PMID 19162166]; benzo[a]pyrene [PMID 27901495]; benzo[a]pyrene diol epoxide I [PMID 20018196]; benzo[e]pyrene [PMID 30157460]; beta-naphthoflavone [PMID 19737606]; bisphenol A [PMID 25181051, 26063408, 28628672, 29097150, 29275510, 30816183 and 3 more].
DYNC1H1 is affected by bisphenol F [PMID 28628672, 34186270]; caffeine [PMID 35688186]; cisplatin [PMID 21858171, 27594783]; cobalt dichloride [PMID 19320972, 19376846, 24386269]; copper(II) sulfate [PMID 19549813]; cyclosporin A [PMID 20106945]; dexamethasone [PMID 28628672]; dicrotophos [PMID 28302478]; dorsomorphin [PMID 27188386]; doxorubicin [PMID 29803840]; enzyme inhibitor [PMID 23301498]; ethyl methanesulfonate [PMID 23649840]; formaldehyde [PMID 27905399]; fulvestrant [PMID 31601247]; gemcitabine [PMID 17039268]; hexadecanoic acid [PMID 30547786]; indometacin [PMID 28628672]; ivermectin [PMID 32959892]; menadione [PMID 20044591]; methapyrilene [PMID 30157460]; methylmercury chloride [PMID 26272509, 28001369]; oleic acid [PMID 30547786]; ozone [PMID 32699268]; phenylmercury acetate [PMID 27188386]; piroxicam [PMID 21858171].
DYNC1H1 is affected by ribonucleotide; silicon dioxide [PMID 25895662]; torcetrapib [PMID 23228038]; urethane [PMID 28818685]; volatile organic compound [PMID 32699268]; vorinostat [PMID 27188386]; zinc sulfate [PMID 15226459].
DYNC1H1 is in a complex with G3BP1.